# NPY
Type: peptide

Targets:
1. Y1 receptor [Npy1r] (agonist, full agonist; pKi 10.0; rat; PMID 9145427)
2. Y1 receptor [NPY1R] (agonist, full agonist; pKi 9.7; human; PMID 16097949)
3. Y2 receptor [NPY2R] (agonist, full agonist; pKi 9.1-9.3; human; PMID 8632753, 7592910)
4. Y4 receptor [Npy4r] (agonist, full agonist; pKi 8.7; rat; PMID 9145427)